MNXR202540: reaction in the MetaNetX namespace

Reaction: NADH (MNXM10) + H(+) (MNXM1) + hexan-2-one (MNXM35398) + NH4(+) (MNXM729302) = hexan-2-amine (MNXM1379574) + NAD(+) (MNXM8) + H2O (WATER)
Mass and charge balanced.
Compounds:
- NADH (MNXM10; chebi:57945), C21H27N7O14P2, charge -2, SMILES NC(=O)C1=CN([C@@H]2O[C@H](COP(=O)([O-])OP(=O)([O-])OC[C@H]3O[C@@H](N4C=NC5=C4N=CN=C5N)[C@H](O)[C@@H]3O)[C@@H](O)[C@H]2O)C=CC1
- H(+) (MNXM1; mnx:PROTON), H, charge 1, SMILES [H+]
- hexan-2-one (MNXM35398; chebi:89206), C6H12O, charge 0, SMILES CCCCC(C)=O
- NH4(+) (MNXM729302; chebi:28938), H4N, charge 1, SMILES [H][N+]([H])([H])[H]
- hexan-2-amine (MNXM1379574; chebi:195475), C6H16N, charge 1, SMILES CCCCC(C)[NH3+]
- NAD(+) (MNXM8; chebi:57540), C21H26N7O14P2, charge -1, SMILES NC(=O)C1=CC=C[N+]([C@@H]2O[C@H](COP(=O)([O-])OP(=O)([O-])OC[C@H]3O[C@@H](N4C=NC5=C4N=CN=C5N)[C@H](O)[C@@H]3O)[C@@H](O)[C@H]2O)=C1
- H2O (WATER; mnx:WATER), H2O, charge 0, SMILES [H]O[H]

The same reaction in each source database:
- Rhea 76875: hexan-2-amine + NAD(+) + H2O = hexan-2-one + NH4(+) + NADH + H(+)
